Pipecuronium
Organism: Homo sapiens

Receptors in cell-cell communication lists:
1. CHRM2 (Muscarinic acetylcholine receptor M2): listed by MetaLinksDB; metabolite binding; score 800; metabolite inhibition
2. CHRM3 (Muscarinic acetylcholine receptor M3): listed by MetaLinksDB; metabolite binding; score 800; metabolite inhibition
3. CHRNA2 (Neuronal acetylcholine receptor subunit alpha-2): listed by MetaLinksDB; metabolite inhibition; score 800